# tyrosyl-DNA phosphodiesterase 2
KEGG ortholog K19619
Symbol: TDP2
EC: 3.1.4.-

## Diseases
- Autosomal recessive spinocerebellar ataxias (H01891)

## Functional classification
- KEGG Orthology (KO) > Brite Hierarchies > Protein families: genetic information processing > DNA repair and recombination proteins
- DNA repair and recombination proteins > Eukaryotic type > DSBR (double strand breaks repair) > NHEJ (non-homologous end-joining) > Other NHEJ factors

## Genes in model organisms
- Homo sapiens (human): TDP2
- Mus musculus (house mouse): Tdp2
- Caenorhabditis elegans (nematode): tdpt-1
- Arabidopsis thaliana (thale cress): AT1G11800
- Rattus norvegicus (rat): Tdp2
- Danio rerio (zebrafish): tdp2a, tdp2b
- Oryza sativa japonica (Japanese rice): 4343351, 4352068

## Cross-references
- GO: 0070260 0036317

## References
- Cortes Ledesma F et al. A human 5'-tyrosyl DNA phosphodiesterase that repairs topoisomerase-mediated DNA damage. Nature 461:674-8 (2009) doi:10.1038/nature08444
